PRMT6, protein arginine methyltransferase 6 (Homo sapiens)

Lipid-related gene in the LIPID MAPS Proteome Database (LMP001506). Gene ID 55170. UniProt Q96LA8.

Synonyms: HRMT1L6
Alternate names: protein arginine N-methyltransferase 6; HMT1 hnRNP methyltransferase-like 6; histone-arginine N-methyltransferase PRMT6; heterogeneous nuclear ribonucleoprotein methyltransferase-like protein 6
Map Location: 1p13.3
EC Number: 2.1.1.-
Summary: The protein encoded by this gene belongs to the arginine N-methyltransferase family, which catalyze the sequential transfer of methyl group from S-adenosyl-L-methionine to the side chain nitrogens of arginine residues within proteins, to form methylated arginine derivatives and S-adenosyl-L-homocysteine. This protein can catalyze both, the formation of omega-N monomethylarginine and asymmetrical dimethylarginine, with a strong preference for the latter. It specifically mediates the asymmetric dimethylation of Arg2 of histone H3, and the methylated form represents a specific tag for epigenetic transcriptional repression. This protein also forms a complex with, and methylates DNA polymerase beta, resulting in stimulation of polymerase activity by enhancing DNA binding and processivity. [provided by RefSeq, Sep 2011]
Biophysicochemical Properties: Kinetic parameters: KM=18.6 uM for AdoMet ; KM=501 uM for WGGYSRGGYGGW peptide ; KM=183.7 uM for WGGYSR(MMA)GGYGGW monomethylated peptide ; Vmax=3.3 nmol/min/mg enzyme with AdoMet as substrate ; Vmax=1.8 nmol/min/mg enzyme with WGGYSRGGYGGW peptide as substrate ; Vmax=3.2 nmol/min/mg enzyme with WGGYSR(MMA)GGYGGW monomethylated peptide as substrate ;
Catalytic Activity: S-adenosyl-L-methionine + arginine-[histone] = S-adenosyl-L-homocysteine + N(omega)-methyl-arginine-[histone]. {ECO
Function: Arginine methyltransferase that can catalyze the formation of both omega-N monomethylarginine (MMA) and asymmetrical dimethylarginine (aDMA), with a strong preference for the formation of aDMA. Preferentially methylates arginyl residues present in a glycine and arginine-rich domain and displays preference for monomethylated substrates. Specifically mediates the asymmetric dimethylation of histone H3 'Arg-2' to form H3R2me2a. H3R2me2a represents a specific tag for epigenetic transcriptional repression and is mutually exclusive with methylation on histone H3 'Lys-4' (H3K4me2 and H3K4me3). Acts as a transcriptional repressor of various genes such as HOXA2, THBS1 and TP53. Repression of TP53 blocks cellular senescence (By similarity). Also methylates histone H2A and H4 'Arg-3' (H2AR3me and H4R3me, respectively). Acts as a regulator of DNA base excision during DNA repair by mediating the methylation of DNA polymerase beta (POLB), leading to the stimulation of its polymerase activity by enhancing DNA binding and processivity. Methylates HMGA1. Regulates alternative splicing events. Acts as a transcriptional coactivator of a number of steroid hormone receptors including ESR1, ESR2, PGR and NR3C1. Promotes fasting- induced transcriptional activation of the gluconeogenic program through methylation of the CRTC2 transcription coactivator. May play a role in innate immunity against HIV-1 in case of infection by methylating and impairing the function of various HIV-1 proteins such as Tat, Rev and Nucleocapsid protein p7 (NC). {ECO
Ptm: Automethylation enhances its stability and antiretroviral activity.
Similarity: Belongs to the class I-like SAM-binding methyltransferase superfamily. Protein arginine N- methyltransferase family. PRMT6 subfamily. {ECO
Similarity: Contains 1 SAM-dependent MTase PRMT-type domain.
Subcellular Location: Nucleus .
Subunit: Interacts with (and methylates) HIV-1 Tat, Rev and Nucleocapsid protein p7 (NC). Interacts with EPB41L3 and NCOA1. {ECO
Tissue Specificity: Highly expressed in kidney and testis.
Reactome pathways: Chromatin modifying enzymes; Chromatin organization; RMTs methylate histone arginines
GO function: histone binding (IDA); histone methyltransferase activity (IDA); histone methyltransferase activity (H2A-R3 specific) (IDA); histone methyltransferase activity (H3-R2 specific) (IDA); histone methyltransferase activity (H4-R3 specific) (IDA); protein-arginine omega-N asymmetric methyltransferase activity (IDA); protein-arginine omega-N monomethyltransferase activity (IDA)
GO process: base-excision repair (TAS); histone H3-R2 methylation (IDA); histone H4-R3 methylation (IDA); histone methylation (IDA); negative regulation of transcription, DNA-templated (IDA); peptidyl-arginine methylation, to asymmetrical-dimethyl arginine (IDA); transcription, DNA-templated (IEA); viral process (IEA)
GO component: cytosol (IBA); nucleus (IDA)
Domains: Protein arginine N-methyltransferase; S-adenosyl-L-methionine-dependent methyltransferase